Pathway figure: Current model of iP and tZ biosynthesis and metabolic pathways in Arabidopsis
Paper: Q&A: How do plants respond to cytokinins and what is their importance?. Asami Osugi, et al. BMC Biol. 2015;13:102. PMC4662812, Fig. 3

Caption: Current model of iP and tZ biosynthesis and metabolic pathways in Arabidopsis. In Arabidopsis, IPT preferentially utilizes ATP and ADP, and CYP735A preferentially utilizes iPRMP and iPRDP, as substrates. LOG exclusively reacts with their monophosphate forms. Active cytokinins are degraded by CKX, glucosylated by UGT, or reverted to their precursors by the purine salvage pathway
